Compound: 3-[(1R,2S,5R,6S)-5-Hydroxy-7-oxabicyclo[4.1.0]heptan-2-yl]-2-oxopropanoate
KEGG compound C21087
Also called: Epoxy-4S-H4HPP

Properties:
- Formula: C9H12O5
- Exact mass: 200.0685
- Mol weight: 200.19

Reactions:
- (3E)-3-[(1R,5R,6S)-5-Hydroxy-7-oxabicyclo[4.1.0]heptan-2-ylidene]-2-oxopropanoate + NADH + H+ <=> 3-[(1R,2S,5R,6S)-5-Hydroxy-7-oxabicyclo[4.1.0]heptan-2-yl]-2-oxopropanoate + NAD+ (R11067)
- 3-[(1R,2S,5R,6S)-5-Hydroxy-7-oxabicyclo[4.1.0]heptan-2-yl]-2-oxopropanoate + L-Phenylalanine <=> L-Dihydroanticapsin + Phenylpyruvate (R11068)

Pathways:
- Biosynthesis of various antibiotics (map00998)
- Metabolic pathways (map01100)
- Biosynthesis of secondary metabolites (map01110)

Modules:
- Bacilysin biosynthesis, prephenate => bacilysin (M00787)

Cross-references:
- PubChem: 310920468
